4-Anisic acid (cpd01658) in ModelSEED biochemistry

formula C8H7O3, charge -1, mass 151.0; SMILES COc1ccc(C(=O)[O-])cc1; InChIKey ZEYHEAKUIGZSGI-UHFFFAOYSA-M

Synonyms: 4-Methoxybenzoate; 4-Methoxybenzoic acid; 4-anisate; 4-methoxybenzoate; 4-methoxybenzoic acid; p-anisate; p-methoxybenzoate

KEGG C02519; MetaCyc CPD-1076; ChEBI 16639

Consumed in:
- O2 + 4-Anisic acid + AH2 <=> H2O + Formaldehyde + 4-Hydroxybenzoate + A (rxn05960, EC 1.14.99.15)
- O2 + 4-Anisic acid + Donor-H2 <=> H2O + Formaldehyde + 4-Hydroxybenzoate + Acceptor (rxn17130, EC 1.14.99.15)
- O2 + 2 H+ + 4-Anisic acid + Donor-H2 <=> H2O + Formaldehyde + 4-Hydroxybenzoate + Sulfur-Acceptors (rxn49214)
- ATP + NADPH + H+ + 4-Anisic acid <=> NADP + PPi + AMP + p-Anisaldehyde (rxn56622)
- H+ + 4-Anisic acid + a [Co(I) methoxylated-aromatic-compound-specific corrinoid protein] <=> 4-Hydroxybenzoate + a [methyl-Co(III) methoxylated-aromatic-compound-specific corrinoid protein] (rxn57831)